CDH23: pathway-derived functional interactions
Reactome functional interaction network. Organism: Homo sapiens.

CDH23 is acted on by [activation] OTOG, OTOGL, STRC.
CDH23 is acted on by [catalysis, same complex, shared input] CTNNB1.
CDH23 is acted on by [expression control] REST.
CDH23 is functionally linked, without direction, to [same complex, shared input] ACTA1, ACTA2, ACTB, ACTBL2, ACTC1, ACTG1, ACTG2, CTNNA2, PCDH15.
CDH23 is functionally linked, without direction, to [same complex] CAPZA1, CAPZA2, CAPZB, CASK, CIB2, CLIC5, CTNNA1, CTNNA3, CTNNAL1, EPB41L1, EPB41L3, EPS8, EPS8L2, ESPN, ESPNL, EZR, FSCN2, GRXCR1, GRXCR2, GSN, LHFPL5, MPP1, MSN, MYH9, MYO15A, MYO1C, MYO3A, MYO3B, MYO7A, PJVK, PLS1, RDX, RIPOR2, SPTAN1, SPTBN1, TMC1, TMC2, TMIE, TPRN, TRIOBP, TWF1, TWF2, USH1C, USH1G, WHRN, XIRP2.
CDH23 is functionally linked, without direction, to [shared input] CDH1, CDH10, CDH11, CDH12, CDH13, CDH15, CDH16, CDH17, CDH18, CDH19, CDH20, CDH22, CDH24, CDH3, CDH4, CDH5, CDH6, CDH7, CDH8, CDH9, CDHR1, CDHR2, CELSR1, CELSR2, CELSR3, DCHS1, FAT1, FAT2, PCDH1, PCDH10, PCDH11X, PCDH11Y, PCDH12, PCDH20, PCDH7, PCDH8, PCDH9, PCDHA1, PCDHA10, PCDHA11, PCDHA12, PCDHA13, PCDHA2, PCDHA3, PCDHA4, PCDHA5, PCDHA6, PCDHA7, PCDHA8, PCDHA9, PCDHAC1, PCDHAC2, PCDHB1, PCDHB10, PCDHB11, PCDHB12, PCDHB13, PCDHB14, PCDHB15, PCDHB16, PCDHB2, PCDHB3, PCDHB4, PCDHB5, PCDHB6, PCDHB7, PCDHB8, PCDHGA1, PCDHGA10, PCDHGA11, PCDHGA12, PCDHGA2, PCDHGA3, PCDHGA5, PCDHGA6, PCDHGA7, PCDHGA8, PCDHGB1, PCDHGB2, PCDHGB4, PCDHGB6, PCDHGB7, PCDHGC3, PCDHGC4, PCDHGC5.